Curated chemical-gene interactions, Comparative Toxicogenomics Database (part 3 of 4)
Organism: organism not stated

- [INS protein co-treated with the compound] results in decreased expression of RNF2 mRNA (PMID 22634610)
- [INS protein co-treated with the compound] results in decreased expression of ROCK1 mRNA (PMID 22634610)
- [INS protein co-treated with the compound] results in decreased expression of RPL10 mRNA (PMID 22634610)
- [INS protein co-treated with the compound] results in decreased expression of RPL19 mRNA (PMID 22634610)
- [INS protein co-treated with the compound] results in decreased expression of RPL23A mRNA (PMID 22634610)
- [INS protein co-treated with the compound] results in decreased expression of RPL23 mRNA (PMID 22634610)
- [INS protein co-treated with the compound] results in decreased expression of RPL24 mRNA (PMID 22634610)
- [INS protein co-treated with the compound] results in decreased expression of RPL29 mRNA (PMID 22634610)
- [INS protein co-treated with the compound] results in decreased expression of RPL32 mRNA (PMID 22634610)
- [INS protein co-treated with the compound] results in decreased expression of RPL34 mRNA (PMID 22634610)
- [INS protein co-treated with the compound] results in decreased expression of RPL35A mRNA (PMID 22634610)
- [INS protein co-treated with the compound] results in decreased expression of RPL37A mRNA (PMID 22634610)
- [INS protein co-treated with the compound] results in decreased expression of RPL38 mRNA (PMID 22634610)
- [INS protein co-treated with the compound] results in decreased expression of RPL4 mRNA (PMID 22634610)
- [INS protein co-treated with the compound] results in decreased expression of RPL5 mRNA (PMID 22634610)
- [INS protein co-treated with the compound] results in decreased expression of RPL7 mRNA (PMID 22634610)
- [INS protein co-treated with the compound] results in decreased expression of RPLP1 mRNA (PMID 22634610)
- [INS protein co-treated with the compound] results in decreased expression of RPP14 mRNA (PMID 22634610)
- [INS protein co-treated with the compound] results in decreased expression of RPS11 mRNA (PMID 22634610)
- [INS protein co-treated with the compound] results in decreased expression of RPS12 mRNA (PMID 22634610)
- [INS protein co-treated with the compound] results in decreased expression of RPS13 mRNA (PMID 22634610)
- [INS protein co-treated with the compound] results in decreased expression of RPS15A mRNA (PMID 22634610)
- [INS protein co-treated with the compound] results in decreased expression of RPS17 mRNA (PMID 22634610)
- [INS protein co-treated with the compound] results in decreased expression of RPS20 mRNA (PMID 22634610)
- [INS protein co-treated with the compound] results in decreased expression of RPS23 mRNA (PMID 22634610)
- [INS protein co-treated with the compound] results in decreased expression of RPS24 mRNA (PMID 22634610)
- [INS protein co-treated with the compound] results in decreased expression of RPS26 mRNA (PMID 22634610)
- [INS protein co-treated with the compound] results in decreased expression of RPS27 mRNA (PMID 22634610)
- [INS protein co-treated with the compound] results in decreased expression of RPS2 mRNA (PMID 22634610)
- [INS protein co-treated with the compound] results in decreased expression of RPS3A mRNA (PMID 22634610)
- [INS protein co-treated with the compound] results in decreased expression of RPS4X mRNA (PMID 22634610)
- [INS protein co-treated with the compound] results in decreased expression of RPS5 mRNA (PMID 22634610)
- [INS protein co-treated with the compound] results in decreased expression of RPS6KA5 mRNA (PMID 22634610)
- [INS protein co-treated with the compound] results in decreased expression of RPS6KB2 mRNA (PMID 22634610)
- [INS protein co-treated with the compound] results in decreased expression of RPS7 mRNA (PMID 22634610)
- [INS protein co-treated with the compound] results in decreased expression of RPS8 mRNA (PMID 22634610)
- [INS protein co-treated with the compound] results in decreased expression of RPS9 mRNA (PMID 22634610)
- [INS protein co-treated with the compound] results in decreased expression of RRBP1 mRNA (PMID 22634610)
- [INS protein co-treated with the compound] results in decreased expression of RRP1B mRNA (PMID 22634610)
- [INS protein co-treated with the compound] results in decreased expression of RSBN1 mRNA (PMID 22634610)
- [INS protein co-treated with the compound] results in decreased expression of SARS1 mRNA (PMID 22634610)
- [INS protein co-treated with the compound] results in decreased expression of SCOC mRNA (PMID 22634610)
- [INS protein co-treated with the compound] results in decreased expression of SEC62 mRNA (PMID 22634610)
- [INS protein co-treated with the compound] results in decreased expression of SEC63 mRNA (PMID 22634610)
- [INS protein co-treated with the compound] results in decreased expression of SELENOK mRNA (PMID 22634610)
- [INS protein co-treated with the compound] results in decreased expression of SEPHS1 mRNA (PMID 22634610)
- [INS protein co-treated with the compound] results in decreased expression of SERBP1 mRNA (PMID 22634610)
- [INS protein co-treated with the compound] results in decreased expression of SERPINE2 mRNA (PMID 22634610)
- [INS protein co-treated with the compound] results in decreased expression of SETDB1 mRNA (PMID 22634610)
- [INS protein co-treated with the compound] results in decreased expression of SF3B2 mRNA (PMID 22634610)
- [INS protein co-treated with the compound] results in decreased expression of SF3B4 mRNA (PMID 22634610)
- [INS protein co-treated with the compound] results in decreased expression of SFN mRNA (PMID 22634610)
- [INS protein co-treated with the compound] results in decreased expression of SGCE mRNA (PMID 22634610)
- [INS protein co-treated with the compound] results in decreased expression of SGPP1 mRNA (PMID 22634610)
- [INS protein co-treated with the compound] results in decreased expression of SH3BGR mRNA (PMID 22634610)
- [INS protein co-treated with the compound] results in decreased expression of SHMT1 mRNA (PMID 22634610)
- [INS protein co-treated with the compound] results in decreased expression of SLC25A10 mRNA (PMID 22634610)
- [INS protein co-treated with the compound] results in decreased expression of SLC25A3 mRNA (PMID 22634610)
- [INS protein co-treated with the compound] results in decreased expression of SLC2A8 mRNA (PMID 22634610)
- [INS protein co-treated with the compound] results in decreased expression of SLC34A2 mRNA (PMID 22634610)
- [INS protein co-treated with the compound] results in decreased expression of SLC35B1 mRNA (PMID 22634610)
- [INS protein co-treated with the compound] results in decreased expression of SLC37A3 mRNA (PMID 22634610)
- [INS protein co-treated with the compound] results in decreased expression of SLC39A10 mRNA (PMID 22634610)
- [INS protein co-treated with the compound] results in decreased expression of SLC44A1 mRNA (PMID 22634610)
- [INS protein co-treated with the compound] results in decreased expression of SMPD1 mRNA (PMID 22634610)
- [INS protein co-treated with the compound] results in decreased expression of SMS mRNA (PMID 22634610)
- [INS protein co-treated with the compound] results in decreased expression of SNU13 mRNA (PMID 22634610)
- [INS protein co-treated with the compound] results in decreased expression of SNX8 mRNA (PMID 22634610)
- [INS protein co-treated with the compound] results in decreased expression of SORBS1 mRNA (PMID 22634610)
- [INS protein co-treated with the compound] results in decreased expression of SP1 mRNA (PMID 22634610)
- [INS protein co-treated with the compound] results in decreased expression of SP6 mRNA (PMID 22634610)
- [INS protein co-treated with the compound] results in decreased expression of SPARCL1 mRNA (PMID 22634610)
- [INS protein co-treated with the compound] results in decreased expression of SPTY2D1 mRNA (PMID 22634610)
- [INS protein co-treated with the compound] results in decreased expression of SRP14 mRNA (PMID 22634610)
- [INS protein co-treated with the compound] results in decreased expression of SRP9 mRNA (PMID 22634610)
- [INS protein co-treated with the compound] results in decreased expression of SRPK1 mRNA (PMID 22634610)
- [INS protein co-treated with the compound] results in decreased expression of SSR4 mRNA (PMID 22634610)
- [INS protein co-treated with the compound] results in decreased expression of ST13 mRNA (PMID 22634610)
- [INS protein co-treated with the compound] results in decreased expression of ST8SIA2 mRNA (PMID 22634610)
- [INS protein co-treated with the compound] results in decreased expression of SUB1 mRNA (PMID 22634610)
- [INS protein co-treated with the compound] results in decreased expression of SYPL1 mRNA (PMID 22634610)
- [INS protein co-treated with the compound] results in decreased expression of T2 mRNA (PMID 22634610)
- [INS protein co-treated with the compound] results in decreased expression of TACC3 mRNA (PMID 22634610)
- [INS protein co-treated with the compound] results in decreased expression of TAF12 mRNA (PMID 22634610)
- [INS protein co-treated with the compound] results in decreased expression of TAF1D mRNA (PMID 22634610)
- [INS protein co-treated with the compound] results in decreased expression of TBC1D17 mRNA (PMID 22634610)
- [INS protein co-treated with the compound] results in decreased expression of TBC1D23 mRNA (PMID 22634610)
- [INS protein co-treated with the compound] results in decreased expression of TBCB mRNA (PMID 22634610)
- [INS protein co-treated with the compound] results in decreased expression of TCEAL9 mRNA (PMID 22634610)
- [INS protein co-treated with the compound] results in decreased expression of TFB2M mRNA (PMID 22634610)
- [INS protein co-treated with the compound] results in decreased expression of TFEB mRNA (PMID 22634610)
- [INS protein co-treated with the compound] results in decreased expression of TGFBI mRNA (PMID 22634610)
- [INS protein co-treated with the compound] results in decreased expression of TH mRNA (PMID 22634610)
- [INS protein co-treated with the compound] results in decreased expression of THOC5 mRNA (PMID 22634610)
- [INS protein co-treated with the compound] results in decreased expression of TIMM17B mRNA (PMID 22634610)
- [INS protein co-treated with the compound] results in decreased expression of TMCC1 mRNA (PMID 22634610)
- [INS protein co-treated with the compound] results in decreased expression of TMED7 mRNA (PMID 22634610)
- [INS protein co-treated with the compound] results in decreased expression of TMEM183A mRNA (PMID 22634610)
- [INS protein co-treated with the compound] results in decreased expression of TMEM184A mRNA (PMID 22634610)
- [INS protein co-treated with the compound] results in decreased expression of TPP2 mRNA (PMID 22634610)
- [INS protein co-treated with the compound] results in decreased expression of TRA2A mRNA (PMID 22634610)
- [INS protein co-treated with the compound] results in decreased expression of TRAF1 mRNA (PMID 22634610)
- [INS protein co-treated with the compound] results in decreased expression of TRAM1 mRNA (PMID 22634610)
- [INS protein co-treated with the compound] results in decreased expression of TRAPPC3 mRNA (PMID 22634610)
- [INS protein co-treated with the compound] results in decreased expression of TRAPPC6B mRNA (PMID 22634610)
- [INS protein co-treated with the compound] results in decreased expression of TRIM13 mRNA (PMID 22634610)
- [INS protein co-treated with the compound] results in decreased expression of TRIM37 mRNA (PMID 22634610)
- [INS protein co-treated with the compound] results in decreased expression of TRIM8 mRNA (PMID 22634610)
- [INS protein co-treated with the compound] results in decreased expression of TRUB2 mRNA (PMID 22634610)
- [INS protein co-treated with the compound] results in decreased expression of TSC22D1 mRNA (PMID 22634610)
- [INS protein co-treated with the compound] results in decreased expression of TTLL11 mRNA (PMID 22634610)
- [INS protein co-treated with the compound] results in decreased expression of TWNK mRNA (PMID 22634610)
- [INS protein co-treated with the compound] results in decreased expression of TXNDC17 mRNA (PMID 22634610)
- [INS protein co-treated with the compound] results in decreased expression of TXNL4A mRNA (PMID 22634610)
- [INS protein co-treated with the compound] results in decreased expression of UBA6 mRNA (PMID 22634610)
- [INS protein co-treated with the compound] results in decreased expression of UBAC2 mRNA (PMID 22634610)
- [INS protein co-treated with the compound] results in decreased expression of UBE2E1 mRNA (PMID 22634610)
- [INS protein co-treated with the compound] results in decreased expression of UBE2I mRNA (PMID 22634610)
- [INS protein co-treated with the compound] results in decreased expression of UBE2L3 mRNA (PMID 22634610)
- [INS protein co-treated with the compound] results in decreased expression of UNC5C mRNA (PMID 22634610)
- [INS protein co-treated with the compound] results in decreased expression of USP36 mRNA (PMID 22634610)
- [INS protein co-treated with the compound] results in decreased expression of USP5 mRNA (PMID 22634610)
- [INS protein co-treated with the compound] results in decreased expression of UTP4 mRNA (PMID 22634610)
- [INS protein co-treated with the compound] results in decreased expression of UXS1 mRNA (PMID 22634610)
- [INS protein co-treated with the compound] results in decreased expression of VDAC2 mRNA (PMID 22634610)
- [INS protein co-treated with the compound] results in decreased expression of VPS4A mRNA (PMID 22634610)
- [INS protein co-treated with the compound] results in decreased expression of VPS4B mRNA (PMID 22634610)
- [INS protein co-treated with the compound] results in decreased expression of WAS mRNA (PMID 22634610)
- [INS protein co-treated with the compound] results in decreased expression of WDR36 mRNA (PMID 22634610)
- [INS protein co-treated with the compound] results in decreased expression of WDR89 mRNA (PMID 22634610)
- [INS protein co-treated with the compound] results in decreased expression of WSB1 mRNA (PMID 22634610)
- [INS protein co-treated with the compound] results in decreased expression of XYLT2 mRNA (PMID 22634610)
- [INS protein co-treated with the compound] results in decreased expression of YIF1B mRNA (PMID 22634610)
- [INS protein co-treated with the compound] results in decreased expression of YTHDF2 mRNA (PMID 22634610)
- [INS protein co-treated with the compound] results in decreased expression of YTHDF3 mRNA (PMID 22634610)
- [INS protein co-treated with the compound] results in decreased expression of YWHAG mRNA (PMID 22634610)
- [INS protein co-treated with the compound] results in decreased expression of ZBTB10 mRNA (PMID 22634610)
- [INS protein co-treated with the compound] results in decreased expression of ZDHHC13 mRNA (PMID 22634610)
- [INS protein co-treated with the compound] results in decreased expression of ZDHHC20 mRNA (PMID 22634610)
- [INS protein co-treated with the compound] results in decreased expression of ZDHHC23 mRNA (PMID 22634610)
- [INS protein co-treated with the compound] results in decreased expression of ZFP407 mRNA (PMID 22634610)
- [INS protein co-treated with the compound] results in decreased expression of ZFP422 mRNA (PMID 22634610)
- [INS protein co-treated with the compound] results in decreased expression of ZFP51 mRNA (PMID 22634610)
- [INS protein co-treated with the compound] results in decreased expression of ZFP54 mRNA (PMID 22634610)
- [INS protein co-treated with the compound] results in decreased expression of ZFP592 mRNA (PMID 22634610)
- [INS protein co-treated with the compound] results in decreased expression of ZFP639 mRNA (PMID 22634610)
- [INS protein co-treated with the compound] results in decreased expression of ZFP820 mRNA (PMID 22634610)
- [INS protein co-treated with the compound] results in decreased expression of ZFP84 mRNA (PMID 22634610)
- [INS protein co-treated with the compound] results in decreased expression of ZFP91 mRNA (PMID 22634610)
- [INS protein co-treated with the compound] results in decreased expression of ZKSCAN1 mRNA (PMID 22634610)
- [INS protein co-treated with the compound] results in decreased expression of ZRANB1 mRNA (PMID 22634610)
- [INS protein co-treated with the compound] results in increased chemical synthesis of Reactive Oxygen Species (PMID 22634610)
- [INS protein co-treated with the compound] results in increased expression of IQGAP1 mRNA (PMID 22634610)
- [INS protein co-treated with the compound] results in increased expression of IQGAP2 mRNA (PMID 22634610)
- [INS protein co-treated with the compound] results in increased expression of ISG20 mRNA (PMID 22634610)
- [INS protein co-treated with the compound] results in increased expression of JADE1 mRNA (PMID 22634610)
- [INS protein co-treated with the compound] results in increased expression of JOSD1 mRNA (PMID 22634610)
- [INS protein co-treated with the compound] results in increased expression of KAT8 mRNA (PMID 22634610)
- [INS protein co-treated with the compound] results in increased expression of KCMF1 mRNA (PMID 22634610)
- [INS protein co-treated with the compound] results in increased expression of KCND2 mRNA (PMID 22634610)
- [INS protein co-treated with the compound] results in increased expression of KDM5A mRNA (PMID 22634610)
- [INS protein co-treated with the compound] results in increased expression of KIF5B mRNA (PMID 22634610)
- [INS protein co-treated with the compound] results in increased expression of KIFAP3 mRNA (PMID 22634610)
- [INS protein co-treated with the compound] results in increased expression of KLHL2 mRNA (PMID 22634610)
- [INS protein co-treated with the compound] results in increased expression of KLHL8 mRNA (PMID 22634610)
- [INS protein co-treated with the compound] results in increased expression of KRT8 mRNA (PMID 22634610)
- [INS protein co-treated with the compound] results in increased expression of KRTAP16-3 mRNA (PMID 22634610)
- [INS protein co-treated with the compound] results in increased expression of KTI12 mRNA (PMID 22634610)
- [INS protein co-treated with the compound] results in increased expression of LEO1 mRNA (PMID 22634610)
- [INS protein co-treated with the compound] results in increased expression of LIMD2 mRNA (PMID 22634610)
- [INS protein co-treated with the compound] results in increased expression of LPCAT1 mRNA (PMID 22634610)
- [INS protein co-treated with the compound] results in increased expression of LPL mRNA (PMID 22634610)
- [INS protein co-treated with the compound] results in increased expression of LTBP1 mRNA (PMID 22634610)
- [INS protein co-treated with the compound] results in increased expression of LTO1 mRNA (PMID 22634610)
- [INS protein co-treated with the compound] results in increased expression of LTV1 mRNA (PMID 22634610)
- [INS protein co-treated with the compound] results in increased expression of LUZP1 mRNA (PMID 22634610)
- [INS protein co-treated with the compound] results in increased expression of LXN mRNA (PMID 22634610)
- [INS protein co-treated with the compound] results in increased expression of LY6G6C mRNA (PMID 22634610)
- [INS protein co-treated with the compound] results in increased expression of M6PR mRNA (PMID 22634610)
- [INS protein co-treated with the compound] results in increased expression of MAD2L2 mRNA (PMID 22634610)
- [INS protein co-treated with the compound] results in increased expression of MAGOH mRNA (PMID 22634610)
- [INS protein co-treated with the compound] results in increased expression of MAML1 mRNA (PMID 22634610)
- [INS protein co-treated with the compound] results in increased expression of MAP4 mRNA (PMID 22634610)
- [INS protein co-treated with the compound] results in increased expression of MAPK3 mRNA (PMID 22634610)
- [INS protein co-treated with the compound] results in increased expression of MBD3L2 mRNA (PMID 22634610)
- [INS protein co-treated with the compound] results in increased expression of MBD5 mRNA (PMID 22634610)
- [INS protein co-treated with the compound] results in increased expression of MBTPS2 mRNA (PMID 22634610)
- [INS protein co-treated with the compound] results in increased expression of MCM3AP mRNA (PMID 22634610)
- [INS protein co-treated with the compound] results in increased expression of MCOLN2 mRNA (PMID 22634610)
- [INS protein co-treated with the compound] results in increased expression of MED12L mRNA (PMID 22634610)
- [INS protein co-treated with the compound] results in increased expression of MED13 mRNA (PMID 22634610)
- [INS protein co-treated with the compound] results in increased expression of MED22 mRNA (PMID 22634610)
- [INS protein co-treated with the compound] results in increased expression of MED24 mRNA (PMID 22634610)
- [INS protein co-treated with the compound] results in increased expression of MEF2D mRNA (PMID 22634610)
- [INS protein co-treated with the compound] results in increased expression of MESP2 mRNA (PMID 22634610)
- [INS protein co-treated with the compound] results in increased expression of MEX3B mRNA (PMID 22634610)
- [INS protein co-treated with the compound] results in increased expression of MFAP3 mRNA (PMID 22634610)
- [INS protein co-treated with the compound] results in increased expression of MINPP1 mRNA (PMID 22634610)
- [INS protein co-treated with the compound] results in increased expression of MMP2 mRNA (PMID 22634610)
- [INS protein co-treated with the compound] results in increased expression of MMP7 mRNA (PMID 22634610)
- [INS protein co-treated with the compound] results in increased expression of MORF4L2 mRNA (PMID 22634610)
- [INS protein co-treated with the compound] results in increased expression of MRPL36 mRNA (PMID 22634610)
- [INS protein co-treated with the compound] results in increased expression of MRPL50 mRNA (PMID 22634610)
- [INS protein co-treated with the compound] results in increased expression of MSLN mRNA (PMID 22634610)
- [INS protein co-treated with the compound] results in increased expression of MTDH mRNA (PMID 22634610)
- [INS protein co-treated with the compound] results in increased expression of MTREX mRNA (PMID 22634610)
- [INS protein co-treated with the compound] results in increased expression of MVP mRNA (PMID 22634610)
- [INS protein co-treated with the compound] results in increased expression of MYO1C mRNA (PMID 22634610)
- [INS protein co-treated with the compound] results in increased expression of NAA15 mRNA (PMID 22634610)
- [INS protein co-treated with the compound] results in increased expression of NANOG mRNA (PMID 22634610)
- [INS protein co-treated with the compound] results in increased expression of NASP mRNA (PMID 22634610)
- [INS protein co-treated with the compound] results in increased expression of NCOA5 mRNA (PMID 22634610)
- [INS protein co-treated with the compound] results in increased expression of NDE1 mRNA (PMID 22634610)
- [INS protein co-treated with the compound] results in increased expression of NDRG4 mRNA (PMID 22634610)
- [INS protein co-treated with the compound] results in increased expression of NECAP1 mRNA (PMID 22634610)
- [INS protein co-treated with the compound] results in increased expression of NECTIN3 mRNA (PMID 22634610)
- [INS protein co-treated with the compound] results in increased expression of NEK9 mRNA (PMID 22634610)
- [INS protein co-treated with the compound] results in increased expression of NHSL1 mRNA (PMID 22634610)
- [INS protein co-treated with the compound] results in increased expression of NIFK mRNA (PMID 22634610)
- [INS protein co-treated with the compound] results in increased expression of NIPBL mRNA (PMID 22634610)
- [INS protein co-treated with the compound] results in increased expression of NKRF mRNA (PMID 22634610)
- [INS protein co-treated with the compound] results in increased expression of NLRP5 mRNA (PMID 22634610)
- [INS protein co-treated with the compound] results in increased expression of NOBOX mRNA (PMID 22634610)
- [INS protein co-treated with the compound] results in increased expression of NPL mRNA (PMID 22634610)
- [INS protein co-treated with the compound] results in increased expression of NR2F1 mRNA (PMID 22634610)
- [INS protein co-treated with the compound] results in increased expression of NRAS mRNA (PMID 22634610)
- [INS protein co-treated with the compound] results in increased expression of NRF1 mRNA (PMID 22634610)
- [INS protein co-treated with the compound] results in increased expression of NSUN2 mRNA (PMID 22634610)
- [INS protein co-treated with the compound] results in increased expression of NTAN1 mRNA (PMID 22634610)
- [INS protein co-treated with the compound] results in increased expression of NUDCD1 mRNA (PMID 22634610)
- [INS protein co-treated with the compound] results in increased expression of NUP153 mRNA (PMID 22634610)
- [INS protein co-treated with the compound] results in increased expression of NUP62 mRNA (PMID 22634610)
- [INS protein co-treated with the compound] results in increased expression of OAS1C mRNA (PMID 22634610)
- [INS protein co-treated with the compound] results in increased expression of ODC1 mRNA (PMID 22634610)
- [INS protein co-treated with the compound] results in increased expression of ORC6 mRNA (PMID 22634610)
- [INS protein co-treated with the compound] results in increased expression of OSBPL3 mRNA (PMID 22634610)
- [INS protein co-treated with the compound] results in increased expression of OTUD1 mRNA (PMID 22634610)
- [INS protein co-treated with the compound] results in increased expression of OVGP1 mRNA (PMID 22634610)
- [INS protein co-treated with the compound] results in increased expression of OVOL1 mRNA (PMID 22634610)
- [INS protein co-treated with the compound] results in increased expression of PAM16 mRNA (PMID 22634610)
- [INS protein co-treated with the compound] results in increased expression of PATJ mRNA (PMID 22634610)
- [INS protein co-treated with the compound] results in increased expression of PBRM1 mRNA (PMID 22634610)
- [INS protein co-treated with the compound] results in increased expression of PBX2 mRNA (PMID 22634610)
- [INS protein co-treated with the compound] results in increased expression of PDAP1 mRNA (PMID 22634610)
- [INS protein co-treated with the compound] results in increased expression of PDGFA mRNA (PMID 22634610)
- [INS protein co-treated with the compound] results in increased expression of PDGFRA mRNA (PMID 22634610)
- [INS protein co-treated with the compound] results in increased expression of PDXK mRNA (PMID 22634610)
- [INS protein co-treated with the compound] results in increased expression of PERP mRNA (PMID 22634610)
- [INS protein co-treated with the compound] results in increased expression of PHKB mRNA (PMID 22634610)
- [INS protein co-treated with the compound] results in increased expression of PIAS2 mRNA (PMID 22634610)
- [INS protein co-treated with the compound] results in increased expression of PITRM1 mRNA (PMID 22634610)
- [INS protein co-treated with the compound] results in increased expression of PLA2G4C mRNA (PMID 22634610)
- [INS protein co-treated with the compound] results in increased expression of PLCB3 mRNA (PMID 22634610)
- [INS protein co-treated with the compound] results in increased expression of PLOD3 mRNA (PMID 22634610)
- [INS protein co-treated with the compound] results in increased expression of PNPLA7 mRNA (PMID 22634610)
- [INS protein co-treated with the compound] results in increased expression of PNPT1 mRNA (PMID 22634610)
- [INS protein co-treated with the compound] results in increased expression of PPIL3 mRNA (PMID 22634610)
- [INS protein co-treated with the compound] results in increased expression of PPP1R14B mRNA (PMID 22634610)
- [INS protein co-treated with the compound] results in increased expression of PRAMEL5 mRNA (PMID 22634610)
- [INS protein co-treated with the compound] results in increased expression of PRIM2 mRNA (PMID 22634610)

Compound: Glucose (MeSH D005947)
